Enzymatic Metabolism of Flavonoids by Gut Microbiota and Its Impact on Gastrointestinal Cancer
Enzymatic Metabolism of Flavonoids by Gut Microbiota and Its Impact on Gastrointestinal Cancer. Raghad Khalid AL-Ishaq, et al. Cancers (Basel). 2021 Aug;13(16):3934. PMC8394324, F3

Schematic illustration of the impact of flavonoids on the apoptotic pathway. The figure is divided into two sections. In the right section, flavonoids targeting the intrinsic pathways are high-lighted, and in the left sections, the extrinsic pathways. Red arrows represent the effects of GI cancer on pathways, while the green arrows for flavonoids effect. Adapted from “Apoptosis”, by BioRender.com (accessed on 3 August 2021).

Candidate Homo sapiens genes, from OCR of the figure and alias matching: TNF, FAS, FADD, BID, MCL1, IH, BAX, XIAP, APAF1
Candidate Mus musculus genes, from OCR of the figure and alias matching: Tnf, Fas, Fadd, Bid, Mcl1, Bax, Xiap, Apaf1
